4,5beta-Dihydrocortisone (cpd03250) in ModelSEED biochemistry

formula C21H30O5, charge 0, mass 362.0; SMILES C[C@]12CCC(=O)C[C@H]1CC[C@@H]1[C@@H]2C(=O)C[C@@]2(C)[C@H]1CC[C@]2(O)C(=O)CO; InChIKey YCLWEYIBFOLMEM-FNLRALKVSA-N

Synonyms: 17,21-dihydroxy-5beta-pregnane-3,11,20-trione; 17alpha,21-Dihydroxy-5beta-pregnane-3,11,20-trione; 5-dihydrocortisone; 5beta-Pregnane-17alpha,21-diol-3,11,20-trione

KEGG C05469; MetaCyc CPD-287; ChEBI 18093

Formed in:
- NAD + Urocortisone <=> NADH + H+ + 4,5beta-Dihydrocortisone (rxn03299, EC 1.1.1.50)
Consumed in:
- NADP + 4,5beta-Dihydrocortisone <=> NADPH + H+ + Cortisone (rxn02070, EC 1.3.1.3)
- NADPH + H+ + 4,5beta-Dihydrocortisone <=> NADP + Urocortisone (rxn03300, EC 1.1.1.50)